Reaction: Reduced acceptor (MNXM1102419) + 7alpha,12alpha-dihydroxycholest-4-en-3-one (MNXM741570) = 7alpha,12alpha-Dihydroxy-5alpha-cholestan-3-one (MNXM740558) + Acceptor (MNXM8975)
Not balanced or not checked.
Compounds:
- Reduced acceptor (MNXM1102419; keggC:C00030)
- 7alpha,12alpha-dihydroxycholest-4-en-3-one (MNXM741570; chebi:28477), C27H44O3, charge 0, SMILES CC(C)CCC[C@@H](C)[C@H]1CC[C@H]2[C@@H]3[C@H](O)CC4=CC(=O)CC[C@]4(C)[C@H]3C[C@H](O)[C@]12C
- 7alpha,12alpha-Dihydroxy-5alpha-cholestan-3-one (MNXM740558; keggC:C05458), C27H46O3, charge 0, SMILES CC(C)CCC[C@@H](C)[C@H]1CC[C@H]2[C@@H]3[C@H](O)C[C@H]4CC(=O)CC[C@]4(C)[C@H]3C[C@H](O)[C@]12C
- Acceptor (MNXM8975; keggC:C00028)

The same reaction in each source database:
- KEGG: 4-Cholesten-7alpha,12alpha-diol-3-one + Reduced acceptor <=> 7alpha,12alpha-Dihydroxy-5alpha-cholestan-3-one + Acceptor

Names: 3-oxo-5alpha-steroid:(acceptor) delta4-oxidoreductase; 3-oxo-5alpha-steroid 4-dehydrogenase (acceptor)
EC numbers: 1.3.99.5 (3-oxo-5alpha-steroid 4-dehydrogenase (acceptor))
Source identifiers: KEGG R04827
MetaNetX MNXR109145
